Text mining of the figure suggests these Homo sapiens genes: TGFB1, SMAD4, SMAD3

Caption: Proposed model for the role of miR-26a in pulmonary fibrosis. In response to stimuli, the TGF-β1 signaling pathway is activated, which in turn downregulates expression of miR-26a by stimulating phosphorylation and nuclear translocation of Smad3 in lung fibroblasts. Reduction of miR-26a results in increase in CTGF, leading to production of collagens and pulmonary fibrosis. Moreover, miR-26a downregulation results in upregulation of Smad4, which increases nuclear translocation of p-Smad3 and further suppresses expression of miR-26a. Once the miR-26a/p-Smad3 loop is activated, it is perpetuated on its own and finally aggravates collagen deposition and other extracellular matrix proteins involved in fibrosis. CTGF, connective tissue growth factor; miR, microRNA; TGF, transforming growth factor.
Paper: The Antifibrotic Effects and Mechanisms of MicroRNA-26a Action in Idiopathic Pulmonary Fibrosis. Haihai Liang, et al. Mol Ther. 2014 Jun;22(6):1122-1133. PMC4048895, Figure 8
Pathway figure: Proposed model for the role of miR-26a in pulmonary fibrosis
